Tlr2: innate immunity interactions
Curated in InnateDB. Organism: Mus musculus.

Complex of 3 interactors (physical association). anti bait coimmunoprecipitation, macrophage, ascites, PMID 23521167
Complex of 3 interactors (physical association). coimmunoprecipitation, pro-B cell, peripheral blood, PMID 19154986
Complex of 4 interactors (physical association). anti bait coimmunoprecipitation, myenteric plexus, PMID 23994200
Cybb interacts with Tlr2 (physical association). coimmunoprecipitation, macrophage, ascites, PMID 19265148
HRAS physically interacts with Tlr2 (physical interaction). anti tag coimmunoprecipitation, macrophage, ascites, PMID 15496409
Hmgb1 interacts with Tlr2 (physical association). fluorescent resonance energy transfer, macrophage, PMID 16267105; anti bait coimmunoprecipitation, macrophage, PMID 16267105
Mapk8ip3 physically interacts with Tlr2 (physical interaction). anti tag coimmunoprecipitation, kidney cell line, PMID 12941697
Myd88 interacts with Tlr2 (physical association; Myd88 rna). anti bait coimmunoprecipitation, myenteric plexus, PMID 23994200
Tlr2 interacts with Clec7a (physical association). coimmunoprecipitation, macrophage, ascites, PMID 18373632
Tlr2 interacts with Pik3r1 (physical association). coimmunoprecipitation, macrophage, ascites, PMID 19118901
Tlr2 interacts with Rac1 (physical association). coimmunoprecipitation, macrophage, ascites, PMID 19118901
Tlr2 interacts with Tlr6 (physical association). anti bait coimmunoprecipitation, macrophage, peritoneal macrophage, PMID 17446211; anti bait coimmunoprecipitation, peritoneal macrophage, PMID 17321468
Tlr2 physically interacts with Btk (physical interaction). coimmunoprecipitation, macrophage, ascites, PMID 17020802
Tlr2 physically interacts with Pik3r1 (physical interaction). gst pull down, macrophage, ascites, PMID 17020802
Tlr2 physically interacts with Tlr6 (physical interaction). anti tag coimmunoprecipitation, epithelial cell, ovary cell line, PMID 11095740; anti tag coimmunoprecipitation, kidney cell line, PMID 14966134